XPC (xeroderma pigmentosum, complementation group C)
Signalling relations curated in SPIKE. Organism: Homo sapiens.

Member of: XPC-HRAD23B (complex); TFIIH-XPC-HR23B (complex)
Upstream: DDB1-2 (XPE) activates (+) XPC by physical interaction [Fitch 2003, PMID 12944386]
Upstream: DDB1-2-CUL4A activates (+) XPC by ubiquitination [Sugasawa 2005, PMID 15882621]
Upstream: 6-4PPs activates (+) XPC by physical interaction [Oh 2011, PMID 21388382]
Upstream: E2F1 activates (+) XPC by transcription regulation [Lin 2009, PMID 19376752]
Upstream: ATM regulates (effect not stated) XPC by phosphorylation [Matsuoka 2007, PMID 17525332]
Upstream: PPM1D inhibits (-) XPC by dephosphorylation [Nguyen 2010, PMID 20451471]
Upstream: TP53 activates (+) XPC by transcription regulation. 'It was recently reported that XPC is regulated by p53 in response to DNA damage, and was showen that the mRNA and protein products of XPC increased in a p53 and DNA damage-dependent manner. It was confirmed by gel shift assays and promoter?reporter assays (unpublished data) that p53 regulation of XPC occurred primarily through a p53 response element located in the promoter of the XPC gene. ' [Adimoolam 2002, PMID 12242345] [Adimoolam 2003, PMID 12967652]
Upstream: SMARCA4 activates (+) XPC by physical interaction [Zhao 2009, PMID 19740755]
Upstream: DDB2 activates (+) the regulation of SMARCA4 by XPC by physical interaction, acting on XPC [Zhao 2009, PMID 19740755]
Downstream: XPC activates (+) ATM by physical interaction. Involvement in ATM recruitment to the DNA in ner related damages [Colton 2006, PMID 16849332]
Downstream: XPC activates (+) DDB1-2-CUL4A by physical interaction, acting on DDB1 [Takedachi 2010, PMID 20368362]
Downstream: XPC activates (+) SMARCA4 by physical interaction [Zhao 2009, PMID 19740755]
Interacts with: SMARCB1 (IP) [PMID 19805520]; OGG1 [PMID 16957781]; SMARCA4 (IP) [PMID 19740755]; CETN2 (IP) [PMID 11279143]; CLSPN (IP) [PMID 17196446]; ZNF512B (Y2H) [PMID 15231748]; SMAD1 (Y2H) [PMID 15231748]; LSM3 (Y2H) [PMID 17145710]; RAD23A (IP) [PMID 16713569]; RAD23B (IP) [PMID 16713569]